MNXR143964: reaction in the MetaNetX namespace

Reaction: NAD(P) (MNXM137) + 3-[(1R,2S,5R,6S)-5-hydroxy-7-oxabicyclo[4.1.0]heptan-2-yl]pyruvate (MNXM722936) = NAD(P)H (MNXM162231) + (3E)-3-[(1R,5R,6S)-5-hydroxy-7-oxabicyclo[4.1.0]heptan-2-ylidene]pyruvate (MNXM722914)
Not balanced or not checked.
Compounds:
- NAD(P) (MNXM137; metacycM:NAD-P-OR-NOP), C21H25N7O14P2*, charge -1, SMILES [*]O[C@@H]1[C@H](O)[C@@H](COP(=O)([O-])OP(=O)([O-])OC[C@H]2O[C@@H]([N+]3=CC=CC(C(N)=O)=C3)[C@H](O)[C@@H]2O)O[C@H]1N1C=NC2=C(N)N=CN=C21
- 3-[(1R,2S,5R,6S)-5-hydroxy-7-oxabicyclo[4.1.0]heptan-2-yl]pyruvate (MNXM722936; chebi:84357), C9H11O5, charge -1, SMILES O=C([O-])C(=O)C[C@@H]1CC[C@@H](O)[C@@H]2O[C@H]12
- NAD(P)H (MNXM162231; metacycM:NADH-P-OR-NOP), C21H26N7O14P2*, charge -2, SMILES [*]O[C@@H]1[C@H](O)[C@@H](COP(=O)([O-])OP(=O)([O-])OC[C@H]2O[C@@H](N3C=CCC(C(N)=O)=C3)[C@H](O)[C@@H]2O)O[C@H]1N1C=NC2=C1N=CN=C2N
- (3E)-3-[(1R,5R,6S)-5-hydroxy-7-oxabicyclo[4.1.0]heptan-2-ylidene]pyruvate (MNXM722914; chebi:84356), C9H9O5, charge -1, SMILES O=C([O-])C(=O)/C=C1\CC[C@@H](O)[C@@H]2O[C@H]12
EC numbers: 1.3.1.aa

The same reaction in each source database:
- MetaCyc RXN-16298: 3-[(2S,5R)-5-hydroxy-7-oxabicyclo[4.1.0]heptan-2-yl]-2-oxopropanoate + NAD(P)+ <= 3-[(2E,5R)-5-hydroxy-7-oxabicyclo[4.1.0]heptan-2-ylidene]-2-oxopropanoate + NAD(P)H + H+
- ModelSEED rxn44236: NAD-P-OR-NOP + 3-[(2S,5R)-5-hydroxy-7-oxabicyclo[4.1.0]heptan-2-yl]-2-oxopropanoate = H+ + NADH-P-OR-NOP + 3-[(2E,5R)-5-hydroxy-7-oxabicyclo[4.1.0]heptan-2-ylidene]-2-oxopropanoate
